# Transferred to 3.6.1.75
EC 3.1.3.81
Class: Hydrolases > Acting on ester bonds > Phosphoric-monoester hydrolases

## Reactions in KEGG
Phosphatidate + H2O <=> 1,2-Diacyl-sn-glycerol + Orthophosphate (R02239)

## Comment
Transferred entry: diacylglycerol diphosphate phosphatase. Now EC 3.6.1.75, diacylglycerol diphosphate phosphatase

## History
EC 3.1.3.81 created 2010, deleted 2022
